EC 2.4.1.87: N-acetyllactosaminide 3-alpha-galactosyltransferase (BRENDA) (part 1 of 3)
Reaction: UDP-alpha-D-galactose + beta-D-galactosyl-(1->4)-beta-N-acetyl-D-glucosaminyl-R = UDP + alpha-D-galactosyl-(1->3)-beta-D-galactosyl-(1->4)-beta-N-acetylglucosaminyl-R (where R can be OH, an oligosaccharide or a glycoconjugate)
Class: Transferases > Glycosyltransferases > Hexosyltransferases
Synonyms: alpha(1,3)GT, alpha-1,3-galactosyltransferase, alpha-1,3galactosyltransferase, alpha-D-galactosyltransferase, alpha-galactosyltransferase, alpha1,3-galactosyltransferase, alpha1,3-GalT, alpha1,3galactosyltransferase, alpha1,3GalT, alpha1,3GT, alpha3-galactosyltransferase, alpha3Gal-T, alpha3GalT, alpha3GT, beta-D-galactosyl-N-acetylglucosaminylglycopeptide alpha-1,3-galactosyltransferase, blood group glycosyltransferase, EC 2.4.1.124, EC 2.4.1.151, galactosyltransferase, uridine diphosphogalactose-acetyllactosamine, galactosyltransferase, uridine diphosphogalactose-acetyllactosamine alpha1-->3-, galactosyltransferase, uridine diphosphogalactose-galactosylacetylglucosamine alpha-1,3-, galactosyltransferase, uridine diphosphogalactose-galactosylacetylglucosaminylgalactosylglucosylceramide, GALT, GGTA1, glucosaminylglycopeptide alpha-1,3-galactosyltransferase, GTB, iGb3 synthase, iGb3S, N-acetyllactoseaminide 3-alpha-D-galactosyltransferase, one, three-galactosyltransferase, Otg1p, Otg2p, Otg3p, UDP-D-Gal(1,4)-D-GlcNAc alpha(1,3)-galactosyltransferase, UDP-Gal:N-acetyllactoseaminide alpha(1,3)-galactosyltransferase, UDP-galactose beta galactosyl alpha1,3-galactosyltransferase, UDP-galactose beta-galactosyl alpha-1,3-galactosyltransferase, UDP-galactose-acetyllactosamine alpha-D-galactosyltransferase, UDP-galactose-acetyllactoseamine alpha-D-galactosyltransferase, UDP-galactose:beta-D-galactosyl-beta-1,4-N-acetyl-D-glucosaminyl-glycopeptide alpha-1,3-D-galactosyltransferase, UDP-galactose:N-acetyllactoseaminide 3-alpha-D-galactosyltransferase, UDP-GalN-acetyllactoseaminide alpha-1,3-D-UDP-GalGalbeta1-->4GlcNAC-R alpha1-->3-galactosyltransferase, UDPgalactose:beta-D-galactosyl-beta-1,4-N-acetyl-D-glucosaminyl-glycopeptide alpha-1,3-D-galactosyltransferase, uridine diphosphogalactose-acetyllactosamine alpha1-->3-galactosyltransferase, uridine diphosphogalactose-galactosylacetylglucosaminylgalactosylglucosylceramide galactosyltransferase, WciN
MetaCyc pathways: terminal O-glycans residues modification (via type 2 precursor disaccharide)
KEGG pathways: Glycosphingolipid biosynthesis - lacto and neolacto series

Protein:
- Oryctolagus cuniculus, Mus musculus, Bos taurus, no activity in african green monkey, Homo sapiens, Sus scrofa, Schizosaccharomyces pombe, Schizosaccharomyces pombe ARC039, Micrococcus luteus [Basu 1973, Blake 1981, Elices 1987, Beyer 1981, Elices 1989, Joziasse 1989, Elices 1986, Henion 1994, Seppo 1995, Meldgaard 1994, Stults 1999, Zhang 2004, Deriy 2005, Hellrung 2007, Milland 2006, Saethre 2008, Shoemaker 2008, Ohashi 2012, Gomez 2013, Ardevol 2015, Park 2015, Hahn 2020, Wang 2020]
- Borneo, gene GGTA1 encoding an inactivated enzyme; Pongo pygmaeus [Galili 2014]
- Sumatra, gene GGTA1 encoding an inactivated enzyme; Pongo abelii [Galili 2014]
- TNFalpha inducible; Sus scrofa [Mercier 2002]
- alpha(1,3)GT; iGb3 synthase; Rattus norvegicus [Taylor 2003]
- apes, gene GGTA1 encoding an inactivated enzyme; Hominoidea [Galili 2014]
- ascites fluid of Novikoff tumor cells maintained in rat; Rattus norvegicus [Van den Eijnden 1983b]
- calf; Bos taurus [Van den Eijnden 1983a, Blanken 1985, Van Halbeek 1983]
- gene GGTA1 encoding an active enzyme; Eutheria, Lemuridae, Metatheria [Galili 2014]
- gene GGTA1 encoding an inactivated enzyme; Gorilla gorilla, Pan troglodytes [Galili 2014]
- marmoset monkey; Callithrix jacchus [Henion 1994]
- new world monkey, gene GGTA1 encoding an active enzyme; Ateles sp., Saimiri sp. [Galili 2014]
- new world monkey, gene GGTA1 encoding an active enzyme; new world monkeys, gene GGTA1 encoding an active enzyme; Platyrrhini [Galili 2014]
- old world mokey, gene GGTA1 encoding an inactivated enzyme; Erythrocebus patas [Galili 2014]
- old world monkey, gene GGTA1 encoding an inactivated enzyme; Chlorocebus sabaeus, Macaca mulatta [Galili 2014]
- old world monkeys evolved into large populations of diverse species only during the late Miocene and subsequent periods, gene GGTA1 encoding an inactivated enzyme; Cercopithecoidea [Galili 2014]
- serotype 6B; Streptococcus pneumoniae [Han 2012]
- GGTA1 (A1YGR5); Alouatta caraya [Koike 2007]
- GGTA1 (A1YGR6); Loris tardigradus [Koike 2007]
- GGTA1 (P14769); Bos taurus [Zhang 2003, Tumbale 2008a, Molina 2007, Jamaluddin 2009, Pasek 2009, Tumbale 2008b, Ardevol 2015]
- GGTA1 (P14769) (recombinantly expressed in Escherichia coli); Bos taurus [Jamaluddin 2007]
- Ggta1 (P23336); Mus musculus [Joziasse 1992]
- GGTA1 (P50127); Sus scrofa [Imberty 1999, Gao 2017]
- GGTA1 (Q4G0N0) (gene GGTA1 encoding an inactivated enzyme); Homo sapiens [Galili 2014]
- GGTA1 (Q8HYB2); Lemur catta [Koike 2007]
- GGTA1 (Q8SQ20) (new world monkey, gene GGTA1 encoding an active enzyme); Callithrix jacchus [Galili 2014]
- wclR (B5T072); Escherichia coli, Escherichia coli O3 [Chen 2016]

Reaction and mechanism:
- UDP-alpha-D-galactose + beta-D-galactosyl-(1->4)-beta-N-acetyl-D-glucosaminyl-R = UDP + alpha-D-galactosyl-(1->3)-beta-D-galactosyl-(1->4)-beta-N-acetylglucosaminyl-R (E317 is not the catalytic nucleophile proposed in the double-displacement mechanism. Either a different amino acid may act as the catalytic nucleophile or the reaction must proceed by a different mechanism); Bos taurus [Molina 2007]
- UDP-alpha-D-galactose + beta-D-galactosyl-(1->4)-beta-N-acetyl-D-glucosaminyl-R = UDP + alpha-D-galactosyl-(1->3)-beta-D-galactosyl-(1->4)-beta-N-acetylglucosaminyl-R (structure-function relationship); Sus scrofa [Imberty 1999]

Natural substrates and products:
- functions in biosynthesis of calf thymocyte cell-surface glycoconjugates including glycoproteins; Bos taurus [Van den Eijnden 1983a]
- functions in the biosynthesis of calf thymocyte cell-surface glycoconjugates including glycoproteins; Bos taurus [Van den Eijnden 1983a]
- functions in the biosynthesis of cell surface polylactosaminoglycans on Novikoff cells, attachs a galactose to the N-acetylglucosaminyl residue introduced by EC 2.4.1.149; Rattus norvegicus [Van den Eijnden 1983b]
- iGb3S is an additional enzyme capable of synthesizing the xenoreactive Galalpha(1,3)Gal epitope. Galalpha(1,3)Gal synthesized by iGb3S, in contrast to alpha1,3GT, is resistant to downregulation by competition with alpha1,2fucosyltransferase. Galalpha(1,3)Gal synthesized by iGb3S is immunogenic and elicits antibodies in GGTA1-/- mice. Galalpha(1,3)Gal synthesized by iGb3S may affect survival of pig transplants in humans; Mus musculus [Milland 2006]
- involved in the biosynthesis of alpha-D-galactosyl-terminated poly-N-acetyllactosamine glycans that occur on the surface of Ehrlich ascites tumor cells; Mus musculus [Elices 1987]
- synthesis of Ehrlich ascites tumor cell glycoproteins; Mus musculus [Blake 1981]
- the alphaGal(1-3)Gal epitope is the major xenoantigen responsible for the hyperacute vascular rejection occurring in pig-to-primate organ transplantation; Sus scrofa [Mercier 2002]
- UDP-alpha-D-galactose + beta-D-galactosyl-(1->4)-beta-N-acetyl-D-glucosaminyl-R -> UDP + alpha-D-galactosyl-(1->3)-beta-D-galactosyl-(1->4)-beta-N-acetylglucosaminyl-R; Platyrrhini, Saimiri sp., Callithrix jacchus, Metatheria, Ateles sp., Lemuridae, Eutheria, Sus scrofa [Galili 2014, Park 2015]
- UDP-alpha-D-galactose + N-acetyllactosamine -> UDP + ?; Bos taurus [Jamaluddin 2009, Tumbale 2008b]
- UDP-galactose + alpha-L-Fucp-1,2-beta-D-Galp-O(CH2)7CH3 -> UDP + ? (The presence of UDP and Mn2+ has a marked influence on the thermodynamic parameters enthalpy and entropy of association, they decrease, binding to substrate is independent of UDP at physiological temperatures, but cooperatively is observed at lower temperatures); Homo sapiens [Shoemaker 2008]
- UDP-galactose + beta-D-galactosyl-1,4-N-acetyl-D-glucosaminyl-R -> UDP + alpha-D-galactosyl-1,3-beta-D-galactosyl-1,4-N-acetyl-D-glucosaminyl-R; Bos taurus [Van Halbeek 1983]
- UDP-galactose + beta-D-galactosyl-1,4-N-acetyl-D-glucosaminyl-R -> UDP + alpha-D-galactosyl-1,3-beta-D-galactosyl-1,4-N-acetyl-D-glucosaminyl-R (alpha(1,3)GT is able to synthesize Galalpha(1,3)Gal on glycoproteins destined for the cell surface. Igb3S shows no activity with glycoproteins but is capable of synthesizing Galalpha(1,3)Gal on glycolipids); Rattus norvegicus [Taylor 2003]
- UDP-galactose + beta-D-galactosyl-1,4-N-acetyl-D-glucosaminyl-R -> UDP + alpha-D-galactosyl-1,3-beta-D-galactosyl-1,4-N-acetyl-D-glucosaminyl-R (gene expression is regulated developmentally); Mus musculus [Joziasse 1992]
- UDP-galactose + galactosyl-1,3-N-acetylglucosaminyl-1,3-galactosyl-1,4-glucosyl-1,1-ceramide -> UDP + O-alpha-galactosyl-1,3-galactosyl-1,3-N-acetylglucosaminyl-1,3-galactosyl-1,4-glucosyl-1,1-ceramide (biosynthesis of blood group B specific pentaglycosylceramide); Oryctolagus cuniculus [Basu 1973]
- UDP-galactose + galactosyl-1,3-N-acetylglucosaminyl-1,3-galactosyl-1,4-glucosyl-1,1-ceramide -> UDP + O-alpha-galactosyl-1,4-galactosyl-1,3-N-acetylglucosaminyl-1,3-galactosyl-1,4-glucosyl-1,1-ceramide (biosynthesis of blood group B specific pentaglycosylceramide); Oryctolagus cuniculus [Basu 1973]
- UDP-galactose + lactose -> UDP + ? (wild-type enzyme, 37°C, MnCl2, 25 mM Tris-HCl, pH 7.0); Bos taurus [Pasek 2009]

Substrates and products:
- acceptor substrate specificity; Mus musculus, Bos taurus [Elices 1987, Blanken 1985, Elices 1986]
- isoform Otg1p is inactive towards Man9GlcNAc2-pyridylamine and Manalpha(1->2)Manalpha(1->2)Man-pyridylamine. Isoforms Otg1p, Otg2p and Otg3p are inactive toward Man-pyridylamine, Manalpha(1->2)Man-pyridylamine, and Galalpha(1->2)Man-pyridylamine as acceptor substrates; Schizosaccharomyces pombe, Schizosaccharomyces pombe ARC039 [Ohashi 2012]
- no activity towards GlcNAcalpha-diphospho-O-(CH2)10CH3, UDP-D-glucose, Glcalpha-monophosphate, 4-nitrophenyl alpha-D-glucopyranoside, Glcalpha(1->2)Glc, Glcalpha-OMe, and Glcbeta-OMe; Streptococcus pneumoniae [Han 2012]
- no donors: UDP-Glc, UDP-GlcNAc, UDPGalNAc, CMP-Neu and GDP-Man; Escherichia coli, Escherichia coli O3 [Chen 2016]
- product analysis with H-NMR spectroscopy; Bos taurus [Van Halbeek 1983]
- specificity, most active acceptors have the structure beta-D-Gal-(1-4)-beta-D-GlcNAc(1-4) at their nonreducing termini; Mus musculus [Blake 1981]
- structural basis of UDP-galactose binding at the catalytic domain of alpha3GT, overview; Bos taurus [Tumbale 2008a]
- 4 UDP-alpha-D-galactose + Galbeta(1-4)GlcNAcbeta(1-3)(Galbeta(1-4)GlcNAcbeta(1-6))Galbeta(1-4)GlcNAcbeta(1-3)[Galbeta(1-4)GlcNAcbeta(1-3)(Galbeta(1-4)GlcNAc(1-6)Galbeta(1-4)GlcNAcbeta(1-6))]Galbeta(1-4)GlcNAc -> 4 UDP + Galalpha(1-3)Galbeta(1-4)GlcNAcbeta(1-3)(Galalpha(1-3)Galbeta(1-4)GlcNAcbeta(1-6))Galbeta(1-4)GlcNAcbeta(1-3)[Galalpha(1-3)Galbeta(1-4)GlcNAcbeta(1-3)(Galalpha(1-3)Galbeta(1-4)GlcNAc(1-6))Galbeta(1-4)GlcNAcbeta(1-6)]Galbeta(1-4)GlcNAc; Bos taurus [Seppo 1995]
- UDP-2-acetonyl-2-deoxy-galactose + asialofetuin -> UDP + ? (mutant enzymes SGG and AGG, 37°C, MnCl2, 25 mM Tris-HCl, pH 7.0); Bos taurus [Pasek 2009]
- UDP-2-acetonyl-2-deoxy-galactose + N-acetyllactosaminyl-chitotriose -> UDP + ? (mutant enzymes SGG, AGG, and TGG, 37°C, MnCl2, 25 mM Tris-HCl, pH 7.0); Bos taurus [Pasek 2009]
- UDP-alpha-D-galactose + Galbeta(1-4)GlcNAcbeta(1-2)Man(1-3)Manbeta(1-4)GlcNAc -> UDP + alpha-D-galactosyl-1,3-Galbeta(1-4)GlcNAcbeta(1-2)Man(1-3)Manbeta(1-4)GlcNAc; Bos taurus [Blanken 1985]
- UDP-alpha-D-galactose + Glcalpha-diphospho-O(CH2)10CH3 -> UDP + Galalpha(1->3)Glcalpha-diphospho-O(CH2)10CH3 (wciN encodes an alpha-1,3-galactosyltransferase catalyzing the transfer of galactosyl from UDP-Gal onto the Glcalpha-diphosphate-lipid acceptor to form Galalpha(1->3)Glcalpha-diphosphate-lipid); Streptococcus pneumoniae [Han 2012]
- UDP-alpha-D-galactose + N-acetyl-alpha-D-glucosamine-diphospho-O-(CH2)9CH3 -> UDP + alpha-D-galactosyl-(1->3)-N-acetyl-alpha-D-glucosamine-diphospho-O-(CH2)9CH3; Escherichia coli, Escherichia coli O3 [Chen 2016]
- UDP-Gal + Gal-beta-1,4-GlcNAc-(CH2)8CO2CH3 -> UDP + ?; Bos taurus [Molina 2007]
- UDP-galactose + asialo-alpha1-acid glycoprotein -> UDP + alpha-D-galactosyl-asialo-alpha1-acid glycoprotein; Bos taurus [Van den Eijnden 1983a, Blanken 1985]
- UDP-galactose + asialofetuin -> UDP + alpha-D-galactosylasialofetuin; Mus musculus [Blake 1981]
- UDP-galactose + beta-D-Gal(1-3)beta-D-GlcNAc(1-3)beta-D-Gal(1-4)-D-Glc -> UDP + alpha-D-Gal(1-3)beta-D-Gal(1-3)beta-D-GlcNAc(1-3)beta-D-Gal(1-4)-D-Glc; Bos taurus [Blanken 1985]
- UDP-galactose + beta-D-Gal(1-4)-D-GlcNAc(1-2)-[beta-D-Gal(1-4)beta-D-GlcNAc(1-6)]-D-Man -> ?; Mus musculus [Elices 1986]
- UDP-galactose + beta-D-Gal(1-4)beta-D-GlcNAc(1-2)-D-Man -> UDP + alpha-D-Gal(1-3)beta-D-Gal(1-4)beta-D-GlcNAc(1-2)-D-Man; Mus musculus [Elices 1986]
- UDP-galactose + beta-D-Gal(1-4)beta-D-GlcNAc(1-6)-D-Man -> UDP + alpha-D-Gal(1-3)beta-D-Gal(1-4)beta-D-GlcNAc(1-6)-D-Man; Mus musculus [Elices 1986]
- UDP-galactose + beta-D-Gal(1-4)GlcNAcbeta(1-2)Manalpha(1-3)Manbeta(1-4)GlcNAc -> UDP + alpha-D-Gal(1-3)beta-D-Gal(1-4)GlcNAcbeta(1-2)Manalpha(1-3)Manbeta(1-4)GlcNAc; Bos taurus [Blanken 1985]
- UDP-galactose + beta-D-galactosyl-1,4-D-glucose -> UDP + alpha-D-galactosyl-1,3-beta-D-galactosyl-1,4-D-glucose; Bos taurus [Blanken 1985]
- UDP-galactose + beta-D-galactosyl-1,4-N-acetyl-D-glucosamine -> UDP + alpha-D-galactosyl-1,3-beta-D-galactosyl-1,4-N-acetyl-D-glucosamine; Bos taurus, Mus musculus [Blanken 1985, Elices 1986]
- UDP-galactose + beta-D-galactosyl-1,4-N-acetyl-D-glucosaminyl-R -> UDP + alpha-D-galactosyl-1,3-beta-D-galactosyl-1,4-N-acetyl-D-glucosaminyl-R; Mus musculus, Bos taurus, Rattus norvegicus, Callithrix jacchus, Sus scrofa [Elices 1987, Beyer 1981, Joziasse 1989, Van den Eijnden 1983b, Henion 1994, Imberty 1999]
- UDP-galactose + beta-D-galactosyl-1,4-N-acetyl-D-glucosaminyl-R -> UDP + alpha-D-galactosyl-1,3-beta-D-galactosyl-1,4-N-acetyl-D-glucosaminyl-R (R = glycoprotein or glycolipid); Mus musculus [Joziasse 1992]
- UDP-galactose + beta-D-galactosyl-1,4-N-acetyl-D-glucosaminyl-R -> UDP + alpha-D-galactosyl-1,3-beta-D-galactosyl-1,4-N-acetyl-D-glucosaminyl-R (acts preferentially on the alpha-D-Man(1,6) arm, this branch is preferred 2.5times in bi-, 5.5-8.5times in tri-, and 12.7times in tetraantennary structures over the alpha-D-Man(1-3) arm, within the alpha-D-Man(1-6) branch there is a 1.3-1.9fold consistently higher frequency of galactosylation of the beta-D-GlcNAc(1-2) as compared to the beta-D-GlcNAc(1-6) antenna); Mus musculus [Elices 1989]
- UDP-galactose + beta-D-galactosyl-1,4-N-acetyl-D-glucosaminyl-R -> UDP + alpha-D-galactosyl-1,3-beta-D-galactosyl-1,4-N-acetyl-D-glucosaminyl-R (beta-D-Gal(1-4)-[alpha-L-Fuc(1-3)]-D-GlcNAc); Mus musculus [Elices 1986]
- UDP-galactose + beta-D-galactosyl-1,4-N-acetyl-D-glucosaminyl-R -> UDP + alpha-D-galactosyl-1,3-beta-D-galactosyl-1,4-N-acetyl-D-glucosaminyl-R (enzyme introduces galactosyl residues in alpha anomeric configuration to the Galbeta(1-4)GlcNAc units on the acceptor substrate); Bos taurus [Van den Eijnden 1983a]
- UDP-galactose + beta-D-galactosyl-1,4-N-acetyl-D-glucosaminyl-R -> UDP + alpha-D-galactosyl-1,3-beta-D-galactosyl-1,4-N-acetyl-D-glucosaminyl-R (highly active with glycoproteins, oligosaccharides and glycolipids having a terminal Galbeta(1-4)GlcNAcbeta(1-2)Manalpha(1-3)Manbeta(1-4)GlcNAc and paragloboside); Bos taurus [Blanken 1985]
- UDP-galactose + beta-D-galactosyl-1,4-N-acetyl-D-glucosaminyl-R -> UDP + alpha-D-galactosyl-1,3-beta-D-galactosyl-1,4-N-acetyl-D-glucosaminyl-R (not: alpha-L-Fuc(1-2)beta-D-Gal(1-4)-D-GlcNAc); Mus musculus [Elices 1986]
- UDP-galactose + beta-D-galactosyl-1,4-N-acetyl-D-glucosaminyl-R -> UDP + alpha-D-galactosyl-1,3-beta-D-galactosyl-1,4-N-acetyl-D-glucosaminyl-R (the most active acceptors have the structure beta-D-Gal(1-4)beta-D-GlcNAc(1-) at their nonreducing termini); Mus musculus [Blake 1981]
- UDP-galactose + beta-D-galactosyl-1,4-N-acetyl-D-glucosaminyl-R -> UDP + alpha-D-galactosyl-1,3-beta-D-galactosyl-1,4-N-acetyl-D-glucosaminyl-R (very poor acceptor: lactose, beta-D-Gal(1-3)-D-GlcNAc); Mus musculus [Elices 1986]
- UDP-galactose + D-galactose -> UDP + alpha-D-galactosyl-1,3-D-galactoside; Bos taurus [Jamaluddin 2009]
- UDP-galactose + galactosyl-1,3-N-acetylglucosaminyl-1,3-galactosyl-1,4-glucosyl-1,1-ceramide -> UDP + O-alpha-galactosyl-1,3-galactosyl-1,3-N-acetylglucosaminyl-1,3-galactosyl-1,4-glucosyl-1,1-ceramide + O-alpha-galactosyl-1,4-galactosyl-1,3-N-acetylglucosaminyl-1,3-galactosyl-1,4-glucosyl-1,1-ceramide (specific for UDP-galactose as donor substrate); Oryctolagus cuniculus [Basu 1973]
- UDP-galactose + glycoprotein -> UDP + alpha-D-galactosylglycoprotein; Bos taurus [Blanken 1985, Van Halbeek 1983]
- UDP-galactose + glycoprotein -> UDP + alpha-D-galactosylglycoprotein (the nonreducing terminal N-acetyllactosamine residue of glycoproteins can act as acceptor); Mus musculus, Bos taurus [Blake 1981, Van den Eijnden 1983a]
- UDP-galactose + H2O -> UDP + D-galactose; Bos taurus [Zhang 2003]
- UDP-galactose + lactose -> UDP + ?; Bos taurus [Tumbale 2008b]
- UDP-galactose + lactose -> UDP + ? (wild-type enzyme, and mutant enzymes AAA, GAG, AGG, SGG, TGG, LGG, VGG, 37°C, MnCl2, 25 mM Tris-HCl, pH 7.0); Bos taurus [Pasek 2009]
- UDP-galactose + lactose -> UDP + alpha-D-galactosyl-(1-3)-beta-D-galactosyl-(1-4)-beta-D-glucose; Bos taurus [Van den Eijnden 1983a, Zhang 2003, Zhang 2004]
- UDP-galactose + lactose -> UDP + alpha-D-galactosyl-(1-3)-beta-D-galactosyl-(1-4)-beta-D-glucose (very poor acceptor); Mus musculus [Elices 1986]
- UDP-galactose + lactose -> UDP + alpha-D-galactosyl-(1->3)-beta-D-galactosyl-(1->4)-D-glucose; Micrococcus luteus, Bos taurus [Ardevol 2015]
- UDP-galactose + Manalpha(1->2)Manalpha(1->2)Man-pyridylamine -> UDP + Galalpha(1->3)Manalpha(1->2)Manalpha(1->2)Man-pyridylamine (substrate for isoform Otg2p); Schizosaccharomyces pombe, Schizosaccharomyces pombe ARC039 [Ohashi 2012]
- UDP-galactose + N-acetyllactosamine -> UDP + ?; Bos taurus [Jamaluddin 2009, Tumbale 2008b]
- UDP-galactose + N-acetyllactosamine -> UDP + alpha-D-galactosyl-1,3-beta-D-galactosyl-1,4-N-acetyl-D-glucosamine; Mus musculus, Bos taurus [Elices 1987]
- UDP-galactose + N-acetyllactosamine -> UDP + alpha-D-galactosyl-1,3-beta-D-galactosyl-1,4-N-acetyl-D-glucosamine (i.e. beta-D-galactosyl-1,4-N-acetyl-D-glucosamine); Mus musculus, Bos taurus [Blake 1981, Van den Eijnden 1983a, Van Halbeek 1983]
- UDP-galactose + N-acetyllactosamine -> UDP + alpha-D-galactosyl-1,3-beta-D-galactosyl-1,4-N-acetyl-D-glucosamine (oligosaccharides, glycoproteins and glycosaminoglycans containing the terminal nonreducing N-acetyllactosamine unit all serve as acceptors); Mus musculus [Elices 1986]
- UDP-galactose + N-acetyllactosamine => UDP + alpha-D-galactosyl-1,3-beta-D-galactosyl-1,4-N-acetyl-D-glucosamine (i.e. beta-D-galactosyl-1,4-N-acetyl-D-glucosamine); Callithrix jacchus [Henion 1994]
- UDP-galactose + p-nitrophenyl-alpha-D-galactoside -> UDP + ?; Bos taurus [Jamaluddin 2009]
- UDP-galactose + p-nitrophenyl-beta-D-galactoside -> UDP + ?; Bos taurus [Jamaluddin 2009]
- UDP-galactose + saccharides containing Galalpha(1-3)Gal epitope -> ?; Sus scrofa [Mercier 2002]
- UDP-galactose + substituted LacNAc-saccharides containing Galalpha(1-3)Gal epitope -> ? (acceptor substrate substrate specificity, overview); Mus musculus [Stults 1999]
- UDP-galactose + substituted LacNAc-saccharides containing Galalpha(1-3)Gal epitope -> ? (strictly specific for UDP-galactose); Mus musculus [Stults 1999]
- UDP-N-acetyl-azido-galactosamine + N-acetyllactosaminyl-chitotriose -> UDP + ? (mutant enzymes SGG, AGG, and TGG, 37°C, MnCl2, 25 mM Tris-HCl, pH 7.0); Bos taurus [Pasek 2009]
- UDP-N-acetylgalactosamine + lactose -> UDP + ? (mutant enzymes AAA, GAG, AGG, SGG, TGG, LGG, VGG, 37°C, MnCl2, 25 mM Tris-HCl, pH 7.0); Bos taurus [Pasek 2009]
- UDP-N-acetylgalactosamine + lactose -> UDP + ? (no reaction of wild-type, only of AGGL mutant); Bos taurus [Tumbale 2008b]
- UDP-N-acetylgalactosamine + N-acetyllactosamine -> UDP + ? (no reaction of wild-type, only of AGGL mutant); Bos taurus [Tumbale 2008b]

References:
[Basu 1973] Basu, M.; Basu, S. Enzymatic synthesis of a blood group B-related pentaglycosylceramide by an alpha-galactosyltransferase from rabbit bone marrow (1973), J. Biol. Chem., 248, 1700-1706.
[Blake 1981] Blake, D.A.; Goldstein, I.J. An alpha-D-galactosyltransferase activity in Ehrlich ascites tumor cells. Biosynthesis and characterization of a trisaccharide (alpha-D-galactose-(1-3)-N-acetyllactosamine) (1981), J. Biol. Chem., 256, 5387-5393.
[Van den Eijnden 1983a] Van den Eijnden, D.H.; Blanken, W.M.; Winterwerp, H.; Schiphorst, W.E.C.M. Identification and characterization of an UDP-Gal: N-acetyllactosaminide alpha-1,3-D-galactosyltransferase in calf thymus (1983), Eur. J. Biochem., 134, 523-530.
[Elices 1987] Elices, M.J.; Goldstein, I.J. Glycosyltransferase activities of Ehrlich ascites tumor cells: detection, isolation, and characterization using oligosaccharide-Synsorb beads (1987), Arch. Biochem. Biophys., 254, 329-341.
[Blanken 1985] Blanken, W.M.; van den Eijnden, D.H. Biosynthesis of terminal Gal alpha (1-3)Gal beta 1-4)GlcNAc-R oligosaccharide sequences on glycoconjugates. Purification and acceptor specificity of a UDP-Gal:N-acetyllactosaminide alpha(1-3)galactosyltransferase from calf thymus (1985), J. Biol. Chem., 260, 12927-12934.
[Beyer 1981] Beyer, T.A.; Sadler, J.E.; Rearick, J.I.; Paulson, J.C.; Hill, R.L. Glycosyltransferases and their use in assessing oligosaccharide structure and structure-function relationships (1981), Adv. Enzymol. Relat. Areas Mol. Biol., 52, 23-175.
[Elices 1989] Elices, M.J.; Goldstein, I.J. Biosynthesis of bi-, tri-, and tetraantennary oligosaccharides containing alpha-D-galactosyl residues at their nonreducing termini. Branch specificity of the Ehrlich tumor cell alpha(1,3)-galactosyltransferase (1989), J. Biol. Chem., 264, 1375-1380.
[Joziasse 1992] Joziasse, D.H.; Shaper, N.L.; Kim, D.; van den Eijnden, D.H.; Shaper, J.H. Murine alpha 1,3-galactosyltransferase. A single gene locus specifies four isoforms of the enzyme by alternative splicing (1992), J. Biol. Chem., 267, 5534-5541.
[Joziasse 1989] Joziasse, D.H.; Shaper, J.H.; van den Eijnden, D.H.; van Tunen, A.J.; Shaper, N.L. Bovine alpha 1,3-galactosyltransferase: isolation and characterization of a cDNA clone. Identification of homologous sequences in human genomic DNA (1989), J. Biol. Chem., 264, 14290-14297.
[Elices 1986] Elices, M.J.; Blake, D.A.; Goldstein, I.J. Purification and characterization of a UDP-Gal:beta-D-Gal(1,4)-D-GlcNAc alpha(1,3)-galactosyltransferase from Ehrlich ascites tumor cells (1986), J. Biol. Chem., 261, 6064-6072.
[Van Halbeek 1983] Van Halbeek, H.; Vliegenthart, J.F.G. alpha-D-Galactosyltransferase activity in calf thymus. A high-resolution 1H-NMR study (1983), Biochem. Biophys. Res. Commun., 110, 124-131.
[Van den Eijnden 1983b] Van den Eijnden, D.H.; Winterwerp, H.; Smeeman, P.; Schiphorst, W.E.C.M. Novikoff ascites tumor cells contain N-acetyllactosaminide beta 1-3 and beta 1-6 N-acetylglucosaminyltransferase activity (1983), J. Biol. Chem., 258, 3435-3437.
[Henion 1994] Henion, T.R.; Macher, B.A.; Anaraki, F.; Galili, U. Defining the minimal size of catalytically active primate alpha 1,3 galactosyltransferase: structure-function studies on the recombinant truncated enzyme (1994), Glycobiology, 4, 193-201.
[Seppo 1995] Seppo, A.; Penttila, L.; Niemela, R.; Maaheimo, H.; Renkonen, O.; Keane, A. Enzymic synthesis of octadecameric saccharides of multiply branched blood group I-type, carrying four distal alpha1,3-galactose or beta1,3-GlcNAc residues (1995), Biochemistry, 34, 4655-4661.
[Meldgaard 1994] Meldgaard, P.; Holmes, E.H.; Bennett, E.P.; Clausen, H.; Zeuthen, J.; Wolf, H.O.T.F. Blood group ABO-related glycosylation of urothelial cell lines: immunocytological, enzymic, and genetic characterization (1994), Cancer Res., 54, 2440-2447.
[Imberty 1999] Imberty, A.; Monier, C.; Bettler, E.; Morera, S.; Freemont, P.; Sippl, M.; Flockner, H.; Ruger, W.; Breton, C. Fold recognition study of alpha3-galactosyltransferase and molecular modeling of the nucleotide sugar-binding domain (1999), Glycobiology, 9, 713-722.
[Stults 1999] Stults, C.L.M.; Macher, B.A.; Bhatti, R.; Srivastava, O.P.; Hindsgaul, O. Characterization of the substrate specificity of alpha1,3-galactosyltransferase utilizing modified N-acetyllactosamine disaccharides (1999), Glycobiology, 9, 661-668.
[Mercier 2002] Mercier, D.; Charreau, B.; Wierinckx, A.; Keijser, R.; Adriaensens, L.; Van den Berg, R.; Joziasse, D.H. Regulation of alpha1,3galactosyltransferase expression in pig endothelial cells: Implications for xenotransplantation (2002), Eur. J. Biochem., 269, 1464-1473.
[Zhang 2003] Zhang, Y.; Swaminathan, G.J.; Deshpande, A.; Boix, E.; Natesh, R.; Xie, Z.; Acharya, K.R.; Brew, K. Roles of individual enzyme-substrate interactions by alpha-1,3-galactosyltransferase in catalysis and specificity (2003), Biochemistry, 42, 13512-13521.
[Taylor 2003] Taylor, S.G.; McKenzie, I.F.; Sandrin, M.S. Characterization of the rat alpha(1,3)galactosyltransferase: evidence for two independent genes encoding glycosyltransferases that synthesize Galalpha(1,3)Gal by two separate glycosylation pathways (2003), Glycobiology, 13, 327-337.
[Zhang 2004] Zhang, Y.; Deshpande, A.; Xie, Z.; Natesh, R.; Acharya, K.R.; Brew, K. Roles of active site tryptophans in substrate binding and catalysis by alpha-1,3 galactosyltransferase (2004), Glycobiology, 14, 1295-1302.
[Deriy 2005] Deriy, L.; Ogawa, H.; Gao, G.P.; Galili, U. In vivo targeting of vaccinating tumor cells to antigen-presenting cells by a gene therapy method with adenovirus containing the alpha1,3galactosyltransferase gene (2005), Cancer Gene Ther., 12, 528-539.
[Hellrung 2007] Hellrung, D.J.; Kisselev, S.; Link, C.J. Co-expression of alpha(1,3)galactosyltransferase and Bacillus thuringiensis PIPLC enhances hyperacute rejection of tumor cells (2007), Cancer Immunol. Immunother., 56, 25-34.
[Milland 2006] Milland, J.; Christiansen, D.; Lazarus, B.D.; Taylor, S.G.; Xing, P.X.; Sandrin, M.S. The molecular basis for galalpha(1,3)gal expression in animals with a deletion of the alpha1,3galactosyltransferase gene (2006), J. Immunol., 176, 2448-2454.
[Jamaluddin 2007] Jamaluddin, H.; Tumbale, P.; Withers, S.G.; Acharya, K.R.; Brew, K. Conformational changes induced by binding UDP-2F-galactose to alpha-1,3galactosyltransferase - implications for catalysis (2007), J. Mol. Biol., 369, 1270-1281.
[Koike 2007] Koike, C.; Uddin, M.; Wildman, D.E.; Gray, E.A.; Trucco, M.; Starzl, T.E.; Goodman, M. Functionally important glycosyltransferase gain and loss during catarrhine primate emergence (2007), Proc. Natl. Acad. Sci. USA, 104, 559-564.
[Tumbale 2008a] Tumbale, P.; Jamaluddin, H.; Thiyagarajan, N.; Brew, K.; Acharya, K.R. Structural basis of UDP-galactose binding by alpha-1,3-galactosyltransferase (alpha3GT): role of negative charge on aspartic acid 316 in structure and activity (2008), Biochemistry, 47, 8711-8718.
[Molina 2007] Molina, P.; Knegtel, R.M.; Macher, B.A. Site-directed mutagenesis of glutamate 317 of bovine alpha -1,3Galactosyltransferase and its effect on enzyme activity: Implications for reaction mechanism (2007), Biochim. Biophys. Acta, 1770, 1266-1273.
[Saethre 2008] Saethre, M.; Schneider, M.K.; Lambris, J.D.; Magotti, P.; Haraldsen, G.; Seebach, J.D.; Mollnes, T.E. Cytokine secretion depends on Galalpha (1,3)Gal expression in a pig-to-human whole blood model (2008), J. Immunol., 180, 6346-6353.
[Jamaluddin 2009] Jamaluddin, H.; Tumbale, P.; Ferns, T.A.; Thiyagarajan, N.; Brew, K.; Acharya, K.R. Crystal structure of alpha-1,3-galactosyltransferase (alpha3GT) in a complex with p-nitrophenyl-beta-galactoside (pNPbetaGal) (2009), Biochem. Biophys. Res. Commun., 385, 601-604.
[Pasek 2009] Pasek, M.; Ramakrishnan, B.; Boeggeman, E.; Manzoni, M.; Waybright, T.; Qasba, P. Bioconjugation and detection of lactosamine moiety using αl, 3-galactosyltransferase mutants that transfer C2-modified galactose with a chemical handle (2009), Bioconjug. Chem., 20, 608-618.
[Tumbale 2008b] Tumbale, P.; Jamaluddin, H.; Thiyagarajan, N.; Acharya, K.R.; Brew, K. Screening a limited structure-based library identifies UDP-GalNAc-specific mutants of alpha-1,3-galactosyltransferase (2008), Glycobiology, 18, 1036-1043.
[Shoemaker 2008] Shoemaker, G.; Soya, N.; Palcic, M.; Klassen, J. Temperature-dependent cooperativity in donor-acceptor substrate binding to the human blood group glycosyltransferases (2008), Glycobiology, 18, 587-592.
[Han 2012] Han, W.; Cai, L.; Wu, B.; Li, L.; Xiao, Z.; Cheng, J.; Wang, P.G. The wciN gene encodes an alpha-1,3-galactosyltransferase involved in the biosynthesis of the capsule repeating unit of Streptococcus pneumoniae serotype 6B (2012), Biochemistry, 51, 5804-5810.
[Ohashi 2012] Ohashi, T.; Fujiyama, K.; Takegawa, K. Identification of novel alpha1,3-galactosyltransferase and elimination of alpha-galactose-containing glycans by disruption of multiple alpha-galactosyltransferase genes in Schizosaccharomyces pombe (2012), J. Biol. Chem., 287, 38866-38875.
[Gomez 2013] Gomez, H.; Lluch, J.; Masgrau, L. Substrate-assisted and nucleophilically assisted catalysis in bovine alpha1,3-galactosyltransferase. Mechanistic implications for retaining glycosyltransferases (2013), J. Am. Chem. Soc., 135, 7053-7063.
[Ardevol 2015] Ardevol, A.; Rovira, C. Reaction mechanisms in carbohydrate-active enzymes: glycoside hydrolases and glycosyltransferases. Insights from ab initio quantum mechanics/molecular mechanics dynamic simulations (2015), J. Am. Chem. Soc., 137, 7528-7547.
[Galili 2014] Galili, U. Significance of the evolutionary alpha1,3-galactosyltransferase (GGTA1) gene inactivation in preventing extinction of apes and old world monkeys (2014), J. Mol. Evol., 80, 1-9.
[Park 2015] Park, H.; Kim, Y.; Kim, K.; Kim, Y.; Yang, Y.; Jin, J.; Kim, Y.; Kim, B.; Shim, H.; Kim, Y. Comparative n-linked glycan analysis of wild-type and alpha1,3-galactosyltransferase gene knock-out pig fibroblasts using mass spectrometry approaches (2015), Mol. Cells, 38, 65-74.
[Gao 2017] Gao, H.; Zhao, C.; Xiang, X.; Li, Y.; Zhao, Y.; Li, Z.; Pan, D.; Dai, Y.; Hara, H.; Cooper, D.K.; Cai, Z.; Mou, L. Production of alpha1,3-galactosyltransferase and cytidine monophosphate-N-acetylneuraminic acid hydroxylase gene double-deficient pigs by CRISPR/Cas9 and handmade cloning (2017), J. Reprod. Dev., 63, 17-26 .
[Chen 2016] Chen, C.; Liu, B.; Xu, Y.; Utkina, N.; Zhou, D.; Danilov, L.; Torgov, V.; Veselovsky, V.; Feng, L. Biochemical characterization of the novel alpha-1, 3-galactosyltransferase WclR from Escherichia coli O3 (2016), Carbohydr. Res., 430, 36-43 .
[Hahn 2020] Hahn, A.; Drake, C.; Denmeade, S.; Zakharia, Y.; Maughan, B.; Kennedy, E.; Link, C.J.; Vahanian, N.; Hammers, H.; Agarwal, N. A Phase I study of alpha-1,3-galactosyltransferase-expressing allogeneic renal cell carcinoma immunotherapy in patients with refractory metastatic renal cell carcinoma (2020), Oncologist, 25, 121-e213 .
[Wang 2020] Wang, Q.; Zhang, X.; Wang, B.; Bai, G.; Pan, D.; Yang, P.; Tao, K.; Li, X.; Dou, K. Immortalization of porcine hepatocytes with a alpha-1,3-galactosyltransferase knockout background (2020), Xenotransplantation, 27, e12550 .